# C1a-C1b:*-O1a:N1c-N1c
KEGG reaction class RC02530 (atom-type changes at the reaction centre, the different atoms and the matched atoms)

Substrate-product pairs:
  4-(N-Nitrosomethylamino)-1-(3-pyridyl)-1-butanone / 4-[(Hydroxymethyl)nitrosoamino]-1-(3-pyridinyl)-1-butanone
  4-(Methylnitrosamino)-1-(3-pyridyl)-1-butanol / alpha-[3-[(Hydroxymethyl)nitrosoamino]propyl]-3-pyridinemethanol

Reactions:
  4-(N-Nitrosomethylamino)-1-(3-pyridyl)-1-butanone + Oxygen + NADPH + H+ <=> 4-[(Hydroxymethyl)nitrosoamino]-1-(3-pyridinyl)-1-butanone + H2O + NADP+ (R09421)
  4-(Methylnitrosamino)-1-(3-pyridyl)-1-butanol + Oxygen + NADPH + H+ <=> alpha-[3-[(Hydroxymethyl)nitrosoamino]propyl]-3-pyridinemethanol + H2O + NADP+ (R09425)

Pathways:
  Metabolism of xenobiotics by cytochrome P450 (rn00980)

Orthologs:
  cytochrome P450 family 2 subfamily E1 [EC:1.14.14.-] (K07415)
  cytochrome P450 family 2 subfamily A6 [EC:1.14.14.-] (K17683)
  cytochrome P450 family 2 subfamily A13 [EC:1.14.14.1] (K17685)
  cytochrome P450 family 2 subfamily D6 [EC:1.14.14.1] (K17712)
